Automatic matches of the figure's words to Homo sapiens gene names (unchecked): TLR4, MYD88, AFAP1-AS1, STAT3, ABCA1, HOTAIR, PPARA, PTEN, H19, WDR5, CCL3, CCL4, SIMALR, GAS5

Caption: Molecular mechanism of lncRNA regulating macrophage function. In the figure, solid arrows indicate activation or promotion; T-shaped arrows represent inhibition; dashed boxes denote key affected indicators; double wavy lines represent double-stranded DNA. (A) Regulation of polarization: lncRNA-MRGPRF-6:1 and lncRNA-AFAP1-AS1 promote pro-inflammatory M1 polarization via activating the TLR4/MyD88/MAPK signaling axis, while the STAT3/lncRNA-M2 axis induces anti-inflammatory M2 polarization through the PKA/CREB pathway. (B) Regulation of inflammation: lncRNA HOTAIR drives macrophage inflammation via the PTEN/HIF-1α/NF-κB axis; lncRNA H19 amplifies NF-κB-mediated inflammation by inhibiting the ABCA1/PPARα/PGC-1α axis; lncRNA MERRICAL upregulates the expression of chemokines CCL3 and CCL4 through the MLL1/WDR5 complex, exacerbating inflammatory infiltration. (C) Regulation of apoptosis: lncRNA MAARS induces macrophage apoptosis by inhibiting the nucleocytoplasmic shuttling of HuR protein, while lncRNA SIMALR promotes apoptosis via the HIF-1α/NIT1 signaling pathway, participating in inflammatory resolution. (D) Regulation of foam cell formation: lncRNA GAS5 acts as a ceRNA to sponge miR-145-5p, and lncRNA Al662270 directly upregulates ABCA1 expression, jointly modulating cholesterol efflux and macrophage foam cell formation.Created in BioRender. Jingyue_Wei. (2026) https://app.biorender.com/illustrations/69be4ddacd6bc4537ef26b17 (accessed on 10 February 2026)
Paper: The Role of Long Non-Coding RNA in Atherosclerosis: Mechanism and Intervention of Traditional Chinese Medicine. Dongmei Yang, et al. Int J Mol Sci. 2026 Apr;27(7). PMC13073489, F3
Pathway figure: Molecular mechanism of lncRNA regulating macrophage function
